Causal activity model. Organism: Homo sapiens.

1. double-stranded DNA binding, enabled by AIM2 [PMID 26197926]
   occurs in: cytoplasm [PMID 19158676]
   part of: AIM2 inflammasome complex assembly [PMID 26197926]
   directly positively regulates (+) step 2 (AIM2 pattern recognition receptor activity) [PMID 26197926]
2. pattern recognition receptor activity, enabled by AIM2 [PMID 26197926]
   occurs in: cytoplasm [PMID 19158676]
   part of: AIM2 inflammasome complex assembly [PMID 26197926]
   directly positively regulates (+) step 3 (AIM2 signaling adaptor activity) [PMID 26197926]
3. signaling adaptor activity, enabled by AIM2 [PMID 26197926]
   input: PYCARD [PMID 26197926]
   occurs in: cytoplasm [PMID 19158676]
   part of: AIM2 inflammasome complex assembly [PMID 26197926]
   directly positively regulates (+) step 4 (AIM2 cysteine-type endopeptidase activator activity) [PMID 26197926]
4. cysteine-type endopeptidase activator activity, enabled by AIM2 [PMID 19158679]
   input: CASP1 [PMID 19158679]
   occurs in: cytoplasm [PMID 19158676]
   part of: AIM2 inflammasome complex assembly [PMID 19158679]
   directly positively regulates (+) step 5 (CASP1 cysteine-type endopeptidase activity) [PMID 19158679]
5. cysteine-type endopeptidase activity, enabled by CASP1 [PMID 32109412]
   input: CASP1 [PMID 32109412]
   occurs in: cytoplasm [PMID 20197547]
   part of: protein maturation (part of AIM2 inflammasome complex assembly) [PMID 32109412]
   directly positively regulates (+) step 6 (CASP1 cysteine-type endopeptidase activity) [PMID 32109412]
6. cysteine-type endopeptidase activity, enabled by CASP1 [PMID 32109412]
   input: GSDMD [PMID 32109412]
   occurs in: cytoplasm [PMID 20197547]
   part of: protein maturation (part of positive regulation of inflammatory response) [PMID 32109412]
   directly positively regulates (+) step 7 (GSDMD phosphatidylinositol-4,5-bisphosphate binding) [PMID 32109412]
7. phosphatidylinositol-4,5-bisphosphate binding, enabled by GSDMD [PMID 27281216]
   occurs in: plasma membrane [PMID 32109412]
   part of: positive regulation of inflammatory response (part of pyroptotic cell death) [PMID 32109412]
   directly positively regulates (+) step 8 (GSDMD wide pore channel activity) [PMID 27281216]
8. wide pore channel activity, enabled by GSDMD [PMID 33883744]
   occurs in: plasma membrane [PMID 33883744]
   part of: positive regulation of inflammatory response (part of pyroptotic cell death) [PMID 33883744]

Gene products: AIM2, CASP1, GSDMD, PYCARD

Model: The AIM2 inflammasome (Human)